Pathway: tRNA modification
Organism: Yersinia pseudotuberculosis serotype O:3 (strain YPIII)

Class: tRNA modification

Member: tRNA-cytidine(32) 2-sulfurtransferase, gene ttcA (YPK_1912), UniProt B1JJU2, EC 2.8.1.-
  cytidine(32) in tRNA + S-sulfanyl-L-cysteinyl-[cysteine desulfurase] + AH2 + ATP => 2-thiocytidine(32) in tRNA + L-cysteinyl-[cysteine desulfurase] + A + AMP + diphosphate + H(+) [RHEA:57048]
  Cofactors: Mg(2+), [4Fe-4S] cluster
  Location: Cytoplasm
  Function: Catalyzes the ATP-dependent 2-thiolation of cytidine in position 32 of tRNA, to form 2-thiocytidine (s(2)C32). The sulfur atoms are provided by the cysteine/cysteine desulfurase (IscS) system.
  Evidence for the pathway: by sequence model
Member: Sulfur carrier protein TusA, gene tusA (YPK_3986), UniProt B1JPB6
  Location: Cytoplasm
  Function: Sulfur carrier protein involved in sulfur trafficking in the cell. Part of a sulfur-relay system required for 2-thiolation during synthesis of 2-thiouridine of the modified wobble base 5-methylaminomethyl-2-thiouridine (mnm(5)s(2)U) in tRNA. Interacts with IscS and stimulates its cysteine desulfurase activity. Accepts an activated sulfur from IscS, which is then transferred to TusD, and thus determines the direction of sulfur flow from IscS to 2-thiouridine formation. Also appears to be involved in sulfur transfer for the biosynthesis of molybdopterin.
  Evidence for the pathway: by sequence model
